Pathway figure: CSPVP nanoparticles promoting the recovery of drainage function of damaged MLVs
Paper: PMC12519193
Possible Homo sapiens genes, matched automatically to the figure's text: VEGFC, PROX1, SOX18
